Reaction: Ibuprofen acyl glucuronide [side 1] = Ibuprofen acyl glucuronide [side 2]
Mass and charge balanced. Transport between compartments.
Compounds:
- Ibuprofen acyl glucuronide (MNXM744753; biggM:ibupgluc), C19H26O8, charge 0, SMILES CC(C)CC1=CC=C(C(C)C(=O)OC2OC(C(=O)O)C(O)C(O)C2O)C=C1

The same reaction in each source database:
- BiGG: Ibuprofen acyl glucuronide [model boundary] = Ibuprofen acyl glucuronide [extracellular]
- BiGG: Ibuprofen acyl glucuronide [cytosol] = Ibuprofen acyl glucuronide [endoplasmic reticulum]
- BiGG: Ibuprofen acyl glucuronide [cytosol] = Ibuprofen acyl glucuronide [extracellular]
- VMH: ibuprofen acyl glucuronide [endoplasmic reticulum] => ibuprofen acyl glucuronide [cytosol]
- VMH: ibuprofen acyl glucuronide [extracellular] => ibuprofen acyl glucuronide [cytosol]
- VMH: ibuprofen acyl glucuronide [extracellular] => ibuprofen acyl glucuronide [periplasm]

Names: Exchange reaction for ibuprofen acyl glucuronide in portal blood; Uptake of ibuprofen acyl glucuronide into hepatocytes

Source identifiers: BiGG EX_ibupgluc_e, BiGG IBUPGLUCitr, BiGG IBUPGLUCtchep, VMH IBUPGLUCitr, VMH IBUPGLUCt, VMH IBUPGLUCtchep, VMH IBUPGLUCtex
MetaNetX MNXR156849
